Estrone
Pimephales promelas, Comparative Toxicogenomics Database, MeSH D004970

Estrone binds to protein:
- ER (PMID 16398133)
- ESR1 (PMID 19913605)

Estrone results in increased activity of protein:
- ESR1 (PMID 22000336)
